Source: MiMeDB, the Microbial Metabolites Database

## Reactions (main precursor => main product)
CL(16:0/16:1(11Z)/18:1(11Z)/20:0) => 2-MLCL(16:0/0:0/18:1(11Z)/20:0); enzyme: Cardiolipin-specific deacylase 1, mitochondrial; found in 2 microbes, among them Saccharomyces cerevisiae, Schizosaccharomyces pombe; source RHEA
CL(16:0/16:1(11Z)/18:1(11Z)/20:1(11Z)) => 2-MLCL(16:0/0:0/18:1(11Z)/20:1(11Z)); enzyme: Cardiolipin-specific deacylase 1, mitochondrial; found in 2 microbes, among them Saccharomyces cerevisiae, Schizosaccharomyces pombe; source RHEA
CL(16:0/16:1(11Z)/18:1(11Z)/20:1(13Z)) => 2-MLCL(16:0/0:0/18:1(11Z)/20:1(13Z)); enzyme: Cardiolipin-specific deacylase 1, mitochondrial; found in 2 microbes, among them Saccharomyces cerevisiae, Schizosaccharomyces pombe; source RHEA
CL(16:0/16:1(11Z)/18:1(11Z)/22:0) => 2-MLCL(16:0/0:0/18:1(11Z)/22:0); enzyme: Cardiolipin-specific deacylase 1, mitochondrial; found in 2 microbes, among them Saccharomyces cerevisiae, Schizosaccharomyces pombe; source RHEA
CL(16:0/16:1(11Z)/18:1(11Z)/22:1(11Z)) => 2-MLCL(16:0/0:0/18:1(11Z)/22:1(11Z)); enzyme: Cardiolipin-specific deacylase 1, mitochondrial; found in 2 microbes, among them Saccharomyces cerevisiae, Schizosaccharomyces pombe; source RHEA
CL(16:0/16:1(11Z)/18:1(11Z)/22:1(9Z)) => 2-MLCL(16:0/0:0/18:1(11Z)/22:1(9Z)); enzyme: Cardiolipin-specific deacylase 1, mitochondrial; found in 2 microbes, among them Saccharomyces cerevisiae, Schizosaccharomyces pombe; source RHEA
CL(16:0/16:1(11Z)/18:1(9Z)/18:1(11Z)) => 2-MLCL(16:0/0:0/18:1(9Z)/18:1(11Z)); enzyme: Cardiolipin-specific deacylase 1, mitochondrial; found in 2 microbes, among them Saccharomyces cerevisiae, Schizosaccharomyces pombe; source RHEA
CL(16:0/16:1(11Z)/18:1(9Z)/18:1(9Z)) => 2-MLCL(16:0/0:0/18:1(9Z)/18:1(9Z)); enzyme: Cardiolipin-specific deacylase 1, mitochondrial; found in 2 microbes, among them Saccharomyces cerevisiae, Schizosaccharomyces pombe; source RHEA
CL(16:0/16:1(11Z)/18:1(9Z)/20:0) => 2-MLCL(16:0/0:0/18:1(9Z)/20:0); enzyme: Cardiolipin-specific deacylase 1, mitochondrial; found in 2 microbes, among them Saccharomyces cerevisiae, Schizosaccharomyces pombe; source RHEA
CL(16:0/16:1(11Z)/18:1(9Z)/20:1(11Z)) => 2-MLCL(16:0/0:0/18:1(9Z)/20:1(11Z)); enzyme: Cardiolipin-specific deacylase 1, mitochondrial; found in 2 microbes, among them Saccharomyces cerevisiae, Schizosaccharomyces pombe; source RHEA
CL(16:0/16:1(11Z)/18:1(9Z)/20:1(13Z)) => 2-MLCL(16:0/0:0/18:1(9Z)/20:1(13Z)); enzyme: Cardiolipin-specific deacylase 1, mitochondrial; found in 2 microbes, among them Saccharomyces cerevisiae, Schizosaccharomyces pombe; source RHEA
CL(16:0/16:1(11Z)/18:1(9Z)/22:0) => 2-MLCL(16:0/0:0/18:1(9Z)/22:0); enzyme: Cardiolipin-specific deacylase 1, mitochondrial; found in 2 microbes, among them Saccharomyces cerevisiae, Schizosaccharomyces pombe; source RHEA
CL(16:0/16:1(11Z)/18:1(9Z)/22:1(11Z)) => 2-MLCL(16:0/0:0/18:1(9Z)/22:1(11Z)); enzyme: Cardiolipin-specific deacylase 1, mitochondrial; found in 2 microbes, among them Saccharomyces cerevisiae, Schizosaccharomyces pombe; source RHEA
CL(16:0/16:1(11Z)/18:1(9Z)/22:1(9Z)) => 2-MLCL(16:0/0:0/18:1(9Z)/22:1(9Z)); enzyme: Cardiolipin-specific deacylase 1, mitochondrial; found in 2 microbes, among them Saccharomyces cerevisiae, Schizosaccharomyces pombe; source RHEA
CL(16:0/16:1(11Z)/20:0/20:0) => 2-MLCL(20:0/20:0/16:0/0:0); enzyme: Cardiolipin-specific deacylase 1, mitochondrial; found in 2 microbes, among them Saccharomyces cerevisiae, Schizosaccharomyces pombe; source RHEA
CL(16:0/16:1(11Z)/20:0/20:1(11Z)) => 2-MLCL(16:0/0:0/20:0/20:1(11Z)); enzyme: Cardiolipin-specific deacylase 1, mitochondrial; found in 2 microbes, among them Saccharomyces cerevisiae, Schizosaccharomyces pombe; source RHEA
CL(16:0/16:1(11Z)/20:0/20:1(13Z)) => 2-MLCL(16:0/0:0/20:0/20:1(13Z)); enzyme: Cardiolipin-specific deacylase 1, mitochondrial; found in 2 microbes, among them Saccharomyces cerevisiae, Schizosaccharomyces pombe; source RHEA
CL(16:0/16:1(11Z)/20:1(11Z)/20:1(11Z)) => 2-MLCL(20:1(11Z)/20:1(11Z)/16:0/0:0); enzyme: Cardiolipin-specific deacylase 1, mitochondrial; found in 2 microbes, among them Saccharomyces cerevisiae, Schizosaccharomyces pombe; source RHEA
CL(16:0/16:1(11Z)/20:1(11Z)/20:1(13Z)) => 2-MLCL(20:1(11Z)/20:1(13Z)/16:0/0:0); enzyme: Cardiolipin-specific deacylase 1, mitochondrial; found in 2 microbes, among them Saccharomyces cerevisiae, Schizosaccharomyces pombe; source RHEA
CL(16:0/16:1(11Z)/20:1(13Z)/20:1(11Z)) => 2-MLCL(20:1(13Z)/20:1(11Z)/16:0/0:0); enzyme: Cardiolipin-specific deacylase 1, mitochondrial; found in 2 microbes, among them Saccharomyces cerevisiae, Schizosaccharomyces pombe; source RHEA
CL(16:0/16:1(11Z)/20:1(13Z)/20:1(13Z)) => 2-MLCL(20:1(13Z)/20:1(13Z)/16:0/0:0); enzyme: Cardiolipin-specific deacylase 1, mitochondrial; found in 2 microbes, among them Saccharomyces cerevisiae, Schizosaccharomyces pombe; source RHEA
CL(16:0/16:1(9Z)/14:0/14:0) => 2-MLCL(16:0/0:0/14:0/16:0); enzyme: Cardiolipin-specific deacylase 1, mitochondrial; found in 2 microbes, among them Saccharomyces cerevisiae, Schizosaccharomyces pombe; source RHEA
CL(16:0/16:1(9Z)/14:0/16:0) => 2-MLCL(16:0/0:0/14:0/16:0); enzyme: Cardiolipin-specific deacylase 1, mitochondrial; found in 2 microbes, among them Saccharomyces cerevisiae, Schizosaccharomyces pombe; source RHEA
CL(16:0/16:1(9Z)/14:0/16:1(9Z)) => 2-MLCL(16:0/0:0/14:0/16:0); enzyme: Cardiolipin-specific deacylase 1, mitochondrial; found in 2 microbes, among them Saccharomyces cerevisiae, Schizosaccharomyces pombe; source RHEA
CL(16:0/16:1(9Z)/16:0/14:0) => 2-MLCL(16:0/0:0/16:0/14:0); enzyme: Cardiolipin-specific deacylase 1, mitochondrial; found in 2 microbes, among them Saccharomyces cerevisiae, Schizosaccharomyces pombe; source RHEA
CL(16:0/16:1(9Z)/16:0/16:1(11Z)) => 2-MLCL(16:0/0:0/16:0/16:1(11Z)); enzyme: Cardiolipin-specific deacylase 1, mitochondrial; found in 2 microbes, among them Saccharomyces cerevisiae, Schizosaccharomyces pombe; source RHEA
CL(16:0/16:1(9Z)/16:0/16:1(9Z)) => 2-MLCL(16:0/0:0/16:0/16:1(9Z)); enzyme: Cardiolipin-specific deacylase 1, mitochondrial; found in 2 microbes, among them Saccharomyces cerevisiae, Schizosaccharomyces pombe; source RHEA
CL(16:0/16:1(9Z)/16:0/17:0cycw7c) => 2-MLCL(16:0/16:1(9Z)/16:0/0:0); enzyme: Cardiolipin-specific deacylase 1, mitochondrial; found in 2 microbes, among them Saccharomyces cerevisiae, Schizosaccharomyces pombe; source RHEA
CL(16:0/16:1(9Z)/16:0/18:1(9Z)) => 2-MLCL(16:0/0:0/16:0/18:1(9Z)); enzyme: Cardiolipin-specific deacylase 1, mitochondrial; found in 2 microbes, among them Saccharomyces cerevisiae, Schizosaccharomyces pombe; source RHEA
CL(16:0/16:1(9Z)/16:0/19:0cycv8c) => 2-MLCL(16:0/16:1(9Z)/16:0/0:0); enzyme: Cardiolipin-specific deacylase 1, mitochondrial; found in 2 microbes, among them Saccharomyces cerevisiae, Schizosaccharomyces pombe; source RHEA
CL(16:0/16:1(9Z)/16:1(11Z)/16:1(11Z)) => 2-MLCL(16:0/0:0/16:1(11Z)/16:1(11Z)); enzyme: Cardiolipin-specific deacylase 1, mitochondrial; found in 2 microbes, among them Saccharomyces cerevisiae, Schizosaccharomyces pombe; source RHEA
CL(16:0/16:1(9Z)/16:1(11Z)/16:1(9Z)) => 2-MLCL(16:0/0:0/16:1(11Z)/16:1(9Z)); enzyme: Cardiolipin-specific deacylase 1, mitochondrial; found in 2 microbes, among them Saccharomyces cerevisiae, Schizosaccharomyces pombe; source RHEA
CL(16:0/16:1(9Z)/16:1(11Z)/18:0) => 2-MLCL(16:0/0:0/16:1(11Z)/18:0); enzyme: Cardiolipin-specific deacylase 1, mitochondrial; found in 2 microbes, among them Saccharomyces cerevisiae, Schizosaccharomyces pombe; source RHEA
CL(16:0/16:1(9Z)/16:1(11Z)/18:1(11Z)) => 2-MLCL(16:0/0:0/16:1(11Z)/18:1(11Z)); enzyme: Cardiolipin-specific deacylase 1, mitochondrial; found in 2 microbes, among them Saccharomyces cerevisiae, Schizosaccharomyces pombe; source RHEA
CL(16:0/16:1(9Z)/16:1(11Z)/18:1(9Z)) => 2-MLCL(16:0/0:0/16:1(11Z)/18:1(9Z)); enzyme: Cardiolipin-specific deacylase 1, mitochondrial; found in 2 microbes, among them Saccharomyces cerevisiae, Schizosaccharomyces pombe; source RHEA
CL(16:0/16:1(9Z)/16:1(11Z)/20:0) => 2-MLCL(16:0/0:0/16:1(11Z)/20:0); enzyme: Cardiolipin-specific deacylase 1, mitochondrial; found in 2 microbes, among them Saccharomyces cerevisiae, Schizosaccharomyces pombe; source RHEA
CL(16:0/16:1(9Z)/16:1(11Z)/20:1(11Z)) => 2-MLCL(16:0/0:0/16:1(11Z)/20:1(11Z)); enzyme: Cardiolipin-specific deacylase 1, mitochondrial; found in 2 microbes, among them Saccharomyces cerevisiae, Schizosaccharomyces pombe; source RHEA
CL(16:0/16:1(9Z)/16:1(11Z)/20:1(13Z)) => 2-MLCL(16:0/0:0/16:1(11Z)/20:1(13Z)); enzyme: Cardiolipin-specific deacylase 1, mitochondrial; found in 2 microbes, among them Saccharomyces cerevisiae, Schizosaccharomyces pombe; source RHEA
CL(16:0/16:1(9Z)/16:1(11Z)/22:0) => 2-MLCL(16:0/0:0/16:1(11Z)/22:0); enzyme: Cardiolipin-specific deacylase 1, mitochondrial; found in 2 microbes, among them Saccharomyces cerevisiae, Schizosaccharomyces pombe; source RHEA
CL(16:0/16:1(9Z)/16:1(11Z)/22:1(11Z)) => 2-MLCL(16:0/0:0/16:1(11Z)/22:1(11Z)); enzyme: Cardiolipin-specific deacylase 1, mitochondrial; found in 2 microbes, among them Saccharomyces cerevisiae, Schizosaccharomyces pombe; source RHEA
CL(16:0/16:1(9Z)/16:1(11Z)/22:1(9Z)) => 2-MLCL(16:0/0:0/16:1(11Z)/22:1(9Z)); enzyme: Cardiolipin-specific deacylase 1, mitochondrial; found in 2 microbes, among them Saccharomyces cerevisiae, Schizosaccharomyces pombe; source RHEA
CL(16:0/16:1(9Z)/16:1(11Z)/24:0) => 2-MLCL(16:0/0:0/16:1(11Z)/24:0); enzyme: Cardiolipin-specific deacylase 1, mitochondrial; found in 2 microbes, among them Saccharomyces cerevisiae, Schizosaccharomyces pombe; source RHEA
CL(16:0/16:1(9Z)/16:1(11Z)/24:1(11Z)) => 2-MLCL(16:0/0:0/16:1(11Z)/24:1(11Z)); enzyme: Cardiolipin-specific deacylase 1, mitochondrial; found in 2 microbes, among them Saccharomyces cerevisiae, Schizosaccharomyces pombe; source RHEA
CL(16:0/16:1(9Z)/16:1(11Z)/24:1(9Z)) => 2-MLCL(16:0/0:0/16:1(11Z)/24:1(9Z)); enzyme: Cardiolipin-specific deacylase 1, mitochondrial; found in 2 microbes, among them Saccharomyces cerevisiae, Schizosaccharomyces pombe; source RHEA
CL(16:0/16:1(9Z)/16:1(9Z)/14:0) => 2-MLCL(16:0/0:0/16:1(9Z)/14:0); enzyme: Cardiolipin-specific deacylase 1, mitochondrial; found in 2 microbes, among them Saccharomyces cerevisiae, Schizosaccharomyces pombe; source RHEA
CL(16:0/16:1(9Z)/16:1(9Z)/16:0) => 2-MLCL(16:0/0:0/16:1(9Z)/16:0); enzyme: Cardiolipin-specific deacylase 1, mitochondrial; found in 2 microbes, among them Saccharomyces cerevisiae, Schizosaccharomyces pombe; source RHEA
CL(16:0/16:1(9Z)/16:1(9Z)/16:1(11Z)) => 2-MLCL(16:0/0:0/16:1(9Z)/16:1(11Z)); enzyme: Cardiolipin-specific deacylase 1, mitochondrial; found in 2 microbes, among them Saccharomyces cerevisiae, Schizosaccharomyces pombe; source RHEA
CL(16:0/16:1(9Z)/16:1(9Z)/16:1(9Z)) => 2-MLCL(16:0/0:0/16:1(9Z)/16:1(9Z)); enzyme: Cardiolipin-specific deacylase 1, mitochondrial; found in 2 microbes, among them Saccharomyces cerevisiae, Schizosaccharomyces pombe; source RHEA
CL(16:0/16:1(9Z)/16:1(9Z)/17:0cycw7c) => 2-MLCL(16:0/16:1(9Z)/16:1(9Z)/0:0); enzyme: Cardiolipin-specific deacylase 1, mitochondrial; found in 2 microbes, among them Saccharomyces cerevisiae, Schizosaccharomyces pombe; source RHEA
CL(16:0/16:1(9Z)/16:1(9Z)/18:0) => 2-MLCL(16:0/0:0/16:1(9Z)/18:0); enzyme: Cardiolipin-specific deacylase 1, mitochondrial; found in 2 microbes, among them Saccharomyces cerevisiae, Schizosaccharomyces pombe; source RHEA
CL(16:0/16:1(9Z)/16:1(9Z)/18:1(11Z)) => 2-MLCL(16:0/0:0/16:1(9Z)/18:1(11Z)); enzyme: Cardiolipin-specific deacylase 1, mitochondrial; found in 2 microbes, among them Saccharomyces cerevisiae, Schizosaccharomyces pombe; source RHEA
CL(16:0/16:1(9Z)/16:1(9Z)/18:1(9Z)) => 2-MLCL(16:0/0:0/16:1(9Z)/18:1(9Z)); enzyme: Cardiolipin-specific deacylase 1, mitochondrial; found in 2 microbes, among them Saccharomyces cerevisiae, Schizosaccharomyces pombe; source RHEA
CL(16:0/16:1(9Z)/16:1(9Z)/19:0cycv8c) => 2-MLCL(16:0/16:1(9Z)/16:1(9Z)/0:0); enzyme: Cardiolipin-specific deacylase 1, mitochondrial; found in 2 microbes, among them Saccharomyces cerevisiae, Schizosaccharomyces pombe; source RHEA
CL(16:0/16:1(9Z)/16:1(9Z)/20:0) => 2-MLCL(16:0/0:0/16:1(9Z)/20:0); enzyme: Cardiolipin-specific deacylase 1, mitochondrial; found in 2 microbes, among them Saccharomyces cerevisiae, Schizosaccharomyces pombe; source RHEA
CL(16:0/16:1(9Z)/16:1(9Z)/20:1(11Z)) => 2-MLCL(16:0/0:0/16:1(9Z)/20:1(11Z)); enzyme: Cardiolipin-specific deacylase 1, mitochondrial; found in 2 microbes, among them Saccharomyces cerevisiae, Schizosaccharomyces pombe; source RHEA
CL(16:0/16:1(9Z)/16:1(9Z)/20:1(13Z)) => 2-MLCL(16:0/0:0/16:1(9Z)/20:1(13Z)); enzyme: Cardiolipin-specific deacylase 1, mitochondrial; found in 2 microbes, among them Saccharomyces cerevisiae, Schizosaccharomyces pombe; source RHEA
CL(16:0/16:1(9Z)/16:1(9Z)/22:0) => 2-MLCL(16:0/0:0/16:1(9Z)/22:0); enzyme: Cardiolipin-specific deacylase 1, mitochondrial; found in 2 microbes, among them Saccharomyces cerevisiae, Schizosaccharomyces pombe; source RHEA
CL(16:0/16:1(9Z)/16:1(9Z)/22:1(11Z)) => 2-MLCL(16:0/0:0/16:1(9Z)/22:1(11Z)); enzyme: Cardiolipin-specific deacylase 1, mitochondrial; found in 2 microbes, among them Saccharomyces cerevisiae, Schizosaccharomyces pombe; source RHEA
CL(16:0/16:1(9Z)/16:1(9Z)/22:1(9Z)) => 2-MLCL(16:0/0:0/16:1(9Z)/22:1(9Z)); enzyme: Cardiolipin-specific deacylase 1, mitochondrial; found in 2 microbes, among them Saccharomyces cerevisiae, Schizosaccharomyces pombe; source RHEA
CL(16:0/16:1(9Z)/16:1(9Z)/24:0) => 2-MLCL(16:0/0:0/16:1(9Z)/24:0); enzyme: Cardiolipin-specific deacylase 1, mitochondrial; found in 2 microbes, among them Saccharomyces cerevisiae, Schizosaccharomyces pombe; source RHEA
CL(16:0/16:1(9Z)/16:1(9Z)/24:1(11Z)) => 2-MLCL(16:0/0:0/16:1(9Z)/24:1(11Z)); enzyme: Cardiolipin-specific deacylase 1, mitochondrial; found in 2 microbes, among them Saccharomyces cerevisiae, Schizosaccharomyces pombe; source RHEA
CL(16:0/16:1(9Z)/16:1(9Z)/24:1(9Z)) => 2-MLCL(16:0/0:0/16:1(9Z)/24:1(9Z)); enzyme: Cardiolipin-specific deacylase 1, mitochondrial; found in 2 microbes, among them Saccharomyces cerevisiae, Schizosaccharomyces pombe; source RHEA
CL(16:0/16:1(9Z)/17:0cycw7c/16:0) => 2-MLCL(16:0/16:1(9Z)/17:0cycw7c/0:0); enzyme: Cardiolipin-specific deacylase 1, mitochondrial; found in 2 microbes, among them Saccharomyces cerevisiae, Schizosaccharomyces pombe; source RHEA
CL(16:0/16:1(9Z)/17:0cycw7c/16:1(9Z)) => 2-MLCL(16:0/16:1(9Z)/17:0cycw7c/0:0); enzyme: Cardiolipin-specific deacylase 1, mitochondrial; found in 2 microbes, among them Saccharomyces cerevisiae, Schizosaccharomyces pombe; source RHEA
CL(16:0/16:1(9Z)/17:0cycw7c/17:0cycw7c) => 2-MLCL(16:0/16:1(9Z)/17:0cycw7c/0:0); enzyme: Cardiolipin-specific deacylase 1, mitochondrial; found in 2 microbes, among them Saccharomyces cerevisiae, Schizosaccharomyces pombe; source RHEA
CL(16:0/16:1(9Z)/18:0/18:0) => 2-MLCL(16:0/0:0/18:0/18:0); enzyme: Cardiolipin-specific deacylase 1, mitochondrial; found in 2 microbes, among them Saccharomyces cerevisiae, Schizosaccharomyces pombe; source RHEA
CL(16:0/16:1(9Z)/18:0/18:1(11Z)) => 2-MLCL(16:0/0:0/18:0/18:1(11Z)); enzyme: Cardiolipin-specific deacylase 1, mitochondrial; found in 2 microbes, among them Saccharomyces cerevisiae, Schizosaccharomyces pombe; source RHEA
CL(16:0/16:1(9Z)/18:0/18:1(9Z)) => 2-MLCL(16:0/0:0/18:0/18:1(9Z)); enzyme: Cardiolipin-specific deacylase 1, mitochondrial; found in 2 microbes, among them Saccharomyces cerevisiae, Schizosaccharomyces pombe; source RHEA
CL(16:0/16:1(9Z)/18:0/20:0) => 2-MLCL(16:0/0:0/18:0/20:0); enzyme: Cardiolipin-specific deacylase 1, mitochondrial; found in 2 microbes, among them Saccharomyces cerevisiae, Schizosaccharomyces pombe; source RHEA
CL(16:0/16:1(9Z)/18:0/20:1(11Z)) => 2-MLCL(16:0/0:0/18:0/20:1(11Z)); enzyme: Cardiolipin-specific deacylase 1, mitochondrial; found in 2 microbes, among them Saccharomyces cerevisiae, Schizosaccharomyces pombe; source RHEA
CL(16:0/16:1(9Z)/18:0/20:1(13Z)) => 2-MLCL(16:0/0:0/18:0/20:1(13Z)); enzyme: Cardiolipin-specific deacylase 1, mitochondrial; found in 2 microbes, among them Saccharomyces cerevisiae, Schizosaccharomyces pombe; source RHEA
CL(16:0/16:1(9Z)/18:0/22:0) => 2-MLCL(16:0/0:0/18:0/22:0); enzyme: Cardiolipin-specific deacylase 1, mitochondrial; found in 2 microbes, among them Saccharomyces cerevisiae, Schizosaccharomyces pombe; source RHEA
CL(16:0/16:1(9Z)/18:0/22:1(11Z)) => 2-MLCL(16:0/0:0/18:0/22:1(11Z)); enzyme: Cardiolipin-specific deacylase 1, mitochondrial; found in 2 microbes, among them Saccharomyces cerevisiae, Schizosaccharomyces pombe; source RHEA
CL(16:0/16:1(9Z)/18:0/22:1(9Z)) => 2-MLCL(16:0/0:0/18:0/22:1(9Z)); enzyme: Cardiolipin-specific deacylase 1, mitochondrial; found in 2 microbes, among them Saccharomyces cerevisiae, Schizosaccharomyces pombe; source RHEA
CL(16:0/16:1(9Z)/18:1(11Z)/18:1(11Z)) => 2-MLCL(16:0/0:0/18:1(11Z)/18:1(11Z)); enzyme: Cardiolipin-specific deacylase 1, mitochondrial; found in 2 microbes, among them Saccharomyces cerevisiae, Schizosaccharomyces pombe; source RHEA
CL(16:0/16:1(9Z)/18:1(11Z)/18:1(9Z)) => 2-MLCL(16:0/0:0/18:1(11Z)/18:1(9Z)); enzyme: Cardiolipin-specific deacylase 1, mitochondrial; found in 2 microbes; source RHEA
CL(16:0/18:0/18:1(11Z)/20:0) => 2-MLCL(16:0/0:0/18:1(11Z)/20:0); enzyme: Cardiolipin-specific deacylase 1, mitochondrial; found in 2 microbes, among them Saccharomyces cerevisiae, Schizosaccharomyces pombe; source RHEA
CL(16:0/18:0/18:1(11Z)/20:1(11Z)) => 2-MLCL(16:0/0:0/18:1(11Z)/20:1(11Z)); enzyme: Cardiolipin-specific deacylase 1, mitochondrial; found in 2 microbes, among them Saccharomyces cerevisiae, Schizosaccharomyces pombe; source RHEA
CL(16:0/18:0/18:1(11Z)/20:1(13Z)) => 2-MLCL(16:0/0:0/18:1(11Z)/20:1(13Z)); enzyme: Cardiolipin-specific deacylase 1, mitochondrial; found in 2 microbes, among them Saccharomyces cerevisiae, Schizosaccharomyces pombe; source RHEA
CL(16:0/18:0/18:1(9Z)/18:1(11Z)) => 2-MLCL(16:0/0:0/18:1(9Z)/18:1(11Z)); enzyme: Cardiolipin-specific deacylase 1, mitochondrial; found in 2 microbes, among them Saccharomyces cerevisiae, Schizosaccharomyces pombe; source RHEA

Reaction type: Deacylation